A compound

Properties:
* Formula: C12H5Cl5O
* Exact mass: 339.8783
* Mol weight: 342.4325

The compound described above: 4-Hydroxy-2,2',3',4',6'-pentachlorobiphenyl
KEGG compound C14374
Also called: 2,2',3',4',6'-Pentachloro-4-biphenylol

Cross-references:
* CAS: 150304-10-2
* PubChem: 17395374
* ChEBI: 34413
* NIKKAJI: J855.487K
